# GAL
Organism: Homo sapiens
Protein name: Galanin peptides

Receptors in cell-cell communication lists:
1. GALR2 (Galanin receptor type 2): listed by Baccin 2019 (via LIANA), CellChatDB (via LIANA), CellChatDB v2, CellPhoneDB (via LIANA), CellPhoneDB v5, CellTalkDB, Cellinker (via LIANA), ConnectomeDB2025, EMBRACE (via LIANA), Guide to Pharmacology (via LIANA), HPMR (via LIANA), ICELLNET (via LIANA), ICELLNET v2, LIANA consensus, LRdb, NicheNet v1, NicheNet v2, OmniPath ligrecextra, Pavlicev 2017, Qiao 2014, Ramilowski 2015, connectomeDB2020, iTALK; GALANIN signalling; secreted signaling; KEGG: hsa04080; Signaling by Galanin; ligand-receptor; secreted ligand; literature supported; stimulation; PMID 9685625, 9880084, 9832121, 11600206, 9480833, 24517231, 9722565, 35913979, 35594396, 10601261
2. GALR1 (Galanin receptor type 1): listed by Baccin 2019 (via LIANA), CellChatDB (via LIANA), CellChatDB v2, CellPhoneDB (via LIANA), CellPhoneDB v5, CellTalkDB, Cellinker (via LIANA), ConnectomeDB2025, EMBRACE (via LIANA), Guide to Pharmacology (via LIANA), HPMR (via LIANA), LIANA consensus, LRdb, NicheNet v1, NicheNet v2, OmniPath ligrecextra, Pavlicev 2017, Qiao 2014, Ramilowski 2015, connectomeDB2020, iTALK; GALANIN signalling; secreted signaling; KEGG: hsa04080; Signaling by Galanin; ligand-receptor; secreted ligand; literature supported; stimulation; PMID 11481429, 10689365, 9168941, 9685625, 9808667, 9880084, 7524088, 11600206, 8617199, 24517231, 9722565, 35594396
3. GALR3 (Galanin receptor type 3): listed by Baccin 2019 (via LIANA), CellChatDB (via LIANA), CellChatDB v2, CellPhoneDB (via LIANA), CellPhoneDB v5, CellTalkDB, Cellinker (via LIANA), ConnectomeDB2025, Guide to Pharmacology (via LIANA), HPMR (via LIANA), LIANA consensus, LRdb, NicheNet v1, NicheNet v2, OmniPath ligrecextra, Pavlicev 2017, Ramilowski 2015, connectomeDB2020, iTALK; GALANIN signalling; secreted signaling; KEGG: hsa04080; Signaling by Galanin; ligand-receptor; secreted ligand; literature supported; stimulation; PMID 9722565, 9832121, 9880084
4. GPR151 (G protein-coupled receptor 151): listed by Baccin 2019 (via LIANA), CellPhoneDB (via LIANA), CellTalkDB, Cellinker (via LIANA), EMBRACE (via LIANA), LIANA consensus, LRdb, NicheNet v1, NicheNet v2, OmniPath ligrecextra, Qiao 2014, Ramilowski 2015, connectomeDB2020, iTALK; secreted ligand; literature supported; predicted; PMID 15111018
5. ADRA2A (Alpha-2A adrenergic receptor): listed by CellTalkDB, LIANA consensus, LRdb, NicheNet v1, OmniPath ligrecextra; predicted; PMID 32196115
6. GRM7 (Metabotropic glutamate receptor 7): listed by CellTalkDB, LIANA consensus, LRdb, NicheNet v1, OmniPath ligrecextra; predicted; PMID 32196115
7. MTNR1A (Melatonin receptor type 1A): listed by CellTalkDB, LIANA consensus, LRdb, NicheNet v1, OmniPath ligrecextra; predicted; PMID 32196115
8. HLA-DPA1 (HLA class II histocompatibility antigen, DP alpha 1 chain): listed by CellPhoneDB (via LIANA), LIANA consensus
9. ACKR3 (Atypical chemokine receptor 3): listed by NicheNet v1; predicted
10. ADORA1 (Adenosine receptor A1): listed by NicheNet v1; predicted
11. ADORA3 (Adenosine receptor A3): listed by NicheNet v1; predicted
12. ADRA2B (Alpha-2B adrenergic receptor): listed by NicheNet v1; predicted
13. ADRA2C (Alpha-2C adrenergic receptor): listed by NicheNet v1; predicted
14. AGTR2 (Type-2 angiotensin II receptor): listed by NicheNet v1; predicted
15. APLNR (Apelin receptor): listed by NicheNet v1; predicted
16. BDKRB1 (B1 bradykinin receptor): listed by NicheNet v1; predicted
17. BDKRB2 (B2 bradykinin receptor): listed by NicheNet v1; predicted
18. C3AR1 (C3a anaphylatoxin chemotactic receptor): listed by NicheNet v1; predicted
19. C5AR1 (C5a anaphylatoxin chemotactic receptor 1): listed by NicheNet v1; predicted
20. CASR (Extracellular calcium-sensing receptor): listed by NicheNet v1; predicted
21. CCR1 (C-C chemokine receptor type 1): listed by NicheNet v1; predicted
22. CCR10 (C-C chemokine receptor type 10): listed by NicheNet v1; predicted
23. CCR2 (C-C chemokine receptor type 2): listed by NicheNet v1; predicted
24. CCR3 (C-C chemokine receptor type 3): listed by NicheNet v1; predicted
25. CCR4 (C-C chemokine receptor type 4): listed by NicheNet v1; predicted
26. CCR5 (C-C chemokine receptor type 5): listed by NicheNet v1; predicted
27. CCR6 (C-C chemokine receptor type 6): listed by NicheNet v1; predicted
28. CCR7 (C-C chemokine receptor type 7): listed by NicheNet v1; predicted
29. CCR8 (C-C chemokine receptor type 8): listed by NicheNet v1; predicted
30. CCR9 (C-C chemokine receptor type 9): listed by NicheNet v1; predicted
31. CHRM2 (Muscarinic acetylcholine receptor M2): listed by NicheNet v1; predicted
32. CHRM4 (Muscarinic acetylcholine receptor M4): listed by NicheNet v1; predicted
33. CNR1 (Cannabinoid receptor 1): listed by NicheNet v1; predicted
34. CNR2 (Cannabinoid receptor 2): listed by NicheNet v1; predicted
35. CXCR1 (C-X-C chemokine receptor type 1): listed by NicheNet v1; predicted
36. CXCR2 (C-X-C chemokine receptor type 2): listed by NicheNet v1; predicted
37. CXCR3 (C-X-C chemokine receptor type 3): listed by NicheNet v1; predicted
38. CXCR4 (C-X-C chemokine receptor type 4): listed by NicheNet v1; predicted
39. CXCR5 (C-X-C chemokine receptor type 5): listed by NicheNet v1; predicted
40. CXCR6 (C-X-C chemokine receptor type 6): listed by NicheNet v1; predicted
41. DRD2 (Dopamine receptor D2): listed by NicheNet v1; predicted
42. DRD3 (Dopamine receptor D3): listed by NicheNet v1; predicted
43. DRD4 (Dopamine receptor D4): listed by NicheNet v1; predicted
44. FPR1 (N-formyl peptide receptor 1): listed by NicheNet v1; predicted
45. FPR2 (N-formyl peptide receptor 2): listed by NicheNet v1; predicted
46. GABBR1 (Gamma-aminobutyric acid type B receptor subunit 1): listed by NicheNet v1; predicted
47. GABBR2 (Gamma-aminobutyric acid type B receptor subunit 2): listed by NicheNet v1; predicted
48. GALR1 (made or released through GALR1+GPR151): listed by CellPhoneDB v5; Signaling by Galanin; ligand-receptor
49. GALR1+GPR151: listed by OmniPath ligrecextra
50. GALR2 (made or released through GALR2+GPR151): listed by CellPhoneDB v5; Signaling by Galanin; ligand-receptor
51. GALR2+GPR151: listed by OmniPath ligrecextra
52. GALR3 (made or released through GALR3+GPR151): listed by CellPhoneDB v5; Signaling by Galanin; ligand-receptor
53. GALR3+GPR151: listed by OmniPath ligrecextra
54. GPER1 (G protein-coupled estrogen receptor 1): listed by NicheNet v1; predicted
55. GPR17 (Uracil nucleotide/cysteinyl leukotriene receptor): listed by NicheNet v1; predicted
56. GPR18 (N-arachidonyl glycine receptor): listed by NicheNet v1; predicted
57. GPR55 (G protein-coupled receptor 55): listed by NicheNet v1; predicted
58. GRM2 (Metabotropic glutamate receptor 2): listed by NicheNet v1; predicted
59. GRM3 (Metabotropic glutamate receptor 3): listed by NicheNet v1; predicted
60. GRM4 (Metabotropic glutamate receptor 4): listed by NicheNet v1; predicted
61. GRM6 (Metabotropic glutamate receptor 6): listed by NicheNet v1; predicted
62. GRM8 (Metabotropic glutamate receptor 8): listed by NicheNet v1; predicted
63. HCAR1 (Hydroxycarboxylic acid receptor 1): listed by NicheNet v1; predicted
64. HCAR2 (Hydroxycarboxylic acid receptor 2): listed by NicheNet v1; predicted
65. HCAR3 (Hydroxycarboxylic acid receptor 3): listed by NicheNet v1; predicted
66. HRH3 (Histamine H3 receptor): listed by NicheNet v1; predicted
67. HRH4 (Histamine H4 receptor): listed by NicheNet v1; predicted
68. HTR1A (5-hydroxytryptamine receptor 1A): listed by NicheNet v1; predicted
69. HTR1B (5-hydroxytryptamine receptor 1B): listed by NicheNet v1; predicted
70. HTR1D (5-hydroxytryptamine receptor 1D): listed by NicheNet v1; predicted
71. HTR1F (5-hydroxytryptamine receptor 1F): listed by NicheNet v1; predicted
72. HTR5A (5-hydroxytryptamine receptor 5A): listed by NicheNet v1; predicted
73. LPAR1 (Lysophosphatidic acid receptor 1): listed by NicheNet v1; predicted
74. LPAR2 (Lysophosphatidic acid receptor 2): listed by NicheNet v1; predicted
75. LPAR3 (Lysophosphatidic acid receptor 3): listed by NicheNet v1; predicted
76. LPAR5 (Lysophosphatidic acid receptor 5): listed by NicheNet v1; predicted
77. MCHR1 (Melanin-concentrating hormone receptor 1): listed by NicheNet v1; predicted
78. MTNR1B (Melatonin receptor type 1B): listed by NicheNet v1; predicted
79. NMUR1 (Neuromedin-U receptor 1): listed by NicheNet v1; predicted
80. NMUR2 (Neuromedin-U receptor 2): listed by NicheNet v1; predicted
81. NPBWR1 (Neuropeptides B/W receptor type 1): listed by NicheNet v1; predicted
82. NPY1R (Neuropeptide Y receptor type 1): listed by NicheNet v1; predicted
83. NPY2R (Neuropeptide Y receptor type 2): listed by NicheNet v1; predicted
84. NPY4R (Neuropeptide Y receptor type 4): listed by NicheNet v1; predicted
85. NPY5R (Neuropeptide Y receptor type 5): listed by NicheNet v1; predicted
86. OPRD1 (Delta-type opioid receptor): listed by NicheNet v1; predicted
87. OPRK1 (Kappa-type opioid receptor): listed by NicheNet v1; predicted
88. OPRL1 (Nociceptin receptor): listed by NicheNet v1; predicted
89. OPRM1 (Mu-type opioid receptor): listed by NicheNet v1; predicted
90. OXGR1 (2-oxoglutarate receptor 1): listed by NicheNet v1; predicted
91. P2RY12 (P2Y purinoceptor 12): listed by NicheNet v1; predicted
92. P2RY13 (P2Y purinoceptor 13): listed by NicheNet v1; predicted
93. P2RY14 (P2Y purinoceptor 14): listed by NicheNet v1; predicted
94. P2RY4 (P2Y purinoceptor 4): listed by NicheNet v1; predicted
95. PTGDR2 (Prostaglandin D2 receptor 2): listed by NicheNet v1; predicted
96. PTGER3 (Prostaglandin E2 receptor EP3 subtype): listed by NicheNet v1; predicted
97. RXFP3 (Relaxin-3 receptor 1): listed by NicheNet v1; predicted
98. RXFP4 (Relaxin-3 receptor 2): listed by NicheNet v1; predicted
99. S1PR1 (Sphingosine 1-phosphate receptor 1): listed by NicheNet v1; predicted
100. S1PR2 (Sphingosine 1-phosphate receptor 2): listed by NicheNet v1; predicted
101. S1PR3 (Sphingosine 1-phosphate receptor 3): listed by NicheNet v1; predicted
102. S1PR4 (Sphingosine 1-phosphate receptor 4): listed by NicheNet v1; predicted
103. S1PR5 (Sphingosine 1-phosphate receptor 5): listed by NicheNet v1; predicted
104. SSTR1 (Somatostatin receptor type 1): listed by NicheNet v1; predicted
105. SSTR2 (Somatostatin receptor type 2): listed by NicheNet v1; predicted
106. SSTR3 (Somatostatin receptor type 3): listed by NicheNet v1; predicted
107. SSTR4 (Somatostatin receptor type 4): listed by NicheNet v1; predicted
108. SSTR5 (Somatostatin receptor type 5): listed by NicheNet v1; predicted
109. SUCNR1 (Succinate receptor 1): listed by NicheNet v1; predicted
110. TAS2R1 (Taste receptor type 2 member 1): listed by NicheNet v1; predicted
111. TAS2R10 (Taste receptor type 2 member 10): listed by NicheNet v1; predicted
112. TAS2R13 (Taste receptor type 2 member 13): listed by NicheNet v1; predicted
113. TAS2R14 (Taste receptor type 2 member 14): listed by NicheNet v1; predicted
114. TAS2R16 (Taste receptor type 2 member 16): listed by NicheNet v1; predicted
115. TAS2R3 (Taste receptor type 2 member 3): listed by NicheNet v1; predicted
116. TAS2R31 (Taste receptor type 2 member 31): listed by NicheNet v1; predicted
117. TAS2R38 (Taste receptor type 2 member 38): listed by NicheNet v1; predicted
118. TAS2R39 (Taste receptor type 2 member 39): listed by NicheNet v1; predicted
119. TAS2R4 (Taste receptor type 2 member 4): listed by NicheNet v1; predicted
120. TAS2R40 (Taste receptor type 2 member 40): listed by NicheNet v1; predicted
121. TAS2R41 (Taste receptor type 2 member 41): listed by NicheNet v1; predicted
122. TAS2R46 (Taste receptor type 2 member 46): listed by NicheNet v1; predicted
123. TAS2R60 (Taste receptor type 2 member 60): listed by NicheNet v1; predicted
124. TAS2R7 (Taste receptor type 2 member 7): listed by NicheNet v1; predicted